O-glycan metabolism in Homo sapiens
Subsystem of Recon3D, a genome-scale metabolic model of Homo sapiens. It holds 18 reactions and 24 genes.

- L-Serine → Protein-linked serine residue (glycosaminoglycan attachment site) + H2O in the cytosol. HMR 7197, no gene assigned.
- Ser FSLASH Thr g + UDP-N-acetyl-D-galactosamine → Tn antigen g + H+ + UDP in the golgi apparatus. GalNAc transferase, Golgi apparatus, encoded by GALNT8 or GALNT12 or GALNT1 or GALNT9 or GALNT4 or GALNT10 or GALNT13 or GALNT6 or GALNT15 or GALNT5 or GALNT10 or GALNT2 or GALNT7 or GALNT8 or GALNT14 or GALNT11 or GALNT3.
- Tn antigen g + UDP-N-acetyl-D-glucosamine → Core3 g + H+ + UDP in the golgi apparatus. Core 3 beta-GlcNAc-transferase, Golgi apparatus (EC 2.4.1.147), encoded by B3GNT6.
- Core3 g + UDP-N-acetyl-D-glucosamine → Core4 g + H+ + UDP in the golgi apparatus. Core 4 beta6-GalNAc-transferase, Golgi apparatus (EC 2.4.1.148), encoded by GCNT3.
- Tn antigen g + UDP-N-acetyl-D-glucosamine → Core6 g + H+ + UDP in the golgi apparatus. Core 6 beta-GlcNAc-transferase A, Golgi apparatus, encoded by GCNT1.
- Core6 g + UDPgalactose → F1alpha + H+ + UDP in the golgi apparatus. N-acetylgalactosamine 4-beta-galactosyltransferase, Golgi apparatus, no gene assigned.
- Tn antigen g + UDP-N-acetyl-D-galactosamine → Core7 g + H+ + UDP in the golgi apparatus. Core 7 alpha-GalNAc-transferase, Golgi apparatus, no gene assigned.
- Tn antigen g + UDPgalactose → T antigen (core 1) + H+ + UDP in the golgi apparatus. N-acetylgalactosamine 3-beta-galactosyltransferase, Golgi apparatus (EC 2.4.1.122), encoded by C1GALT1.
- T antigen (core 1) + CMP-N-acetylneuraminate → CMP + H+ + ST antigen g in the golgi apparatus. Beta-galactoside alpha-2,3-sialyltransferase (T antigen), encoded by ST3GAL1 or ST3GAL1.
- CMP-N-acetylneuraminate + ST antigen g → CMP + DsT antigen g + H+ in the golgi apparatus. Alpha-N-acetylgalactosaminide alpha-2,6-sialyltransferase, encoded by ST6GALNAC1.
- T antigen (core 1) + UDP-N-acetyl-D-glucosamine → GlcNAc-alpha-1,4-Core 1 + H+ + UDP in the golgi apparatus. Alpha 1,4-N-acetylglucosaminyltransferase, Golgi apparatus, encoded by A4GNT.
- T antigen (core 1) + UDP-N-acetyl-D-glucosamine → Core2 g + H+ + UDP in the golgi apparatus. Core 2 acetylglucosaminyltransferase, Golgi apparatus (EC 2.4.1.102), encoded by GCNT3 or GCNT1 or GCNT4.
- Core2 g + UDP-N-acetyl-D-glucosamine → GlcNAc-alpha-1,4-Core 2 + H+ + UDP in the golgi apparatus. Alpha 1,4-N-acetylglucosaminyltransferase, Golgi apparatus, encoded by A4GNT.
- Tn antigen g + CMP-N-acetylneuraminate → CMP + H+ + STn antigen g in the golgi apparatus. Alpha-N-acetylgalactosaminide alpha-2,6-sialyltransferase (EC 2.4.99.3), encoded by ST6GALNAC1.
- Tn antigen g + UDP-N-acetyl-D-galactosamine → Core5 g + H+ + UDP in the golgi apparatus. Core 5 alpha-GalNAc-transferase, Golgi apparatus, no gene assigned.
- Tn antigen g + UDPgalactose → Core8 g + H+ + UDP in the golgi apparatus. N-acetylgalactosamine 3-alpha-galactosyltransferase, Golgi apparatus, no gene assigned.
- Tn antigen g + UDP-N-acetyl-D-glucosamine → (GalNAc)1 (GlcNAc)1 (Ser/Thr)1 + UDP in the golgi apparatus. Beta-1, 3-Galactosyl-O-Glycosyl-Glycoprotein Beta-1, 6-N-Acetylglucosaminyltransferase, encoded by GCNT3 or GCNT4 or GCNT1.
- (GalNAc)1 (GlcNAc)1 (Ser/Thr)1 + UDPgalactose → (Gal)1 (GalNAc)1 (GlcNAc)1 (Ser/Thr)1 + UDP in the golgi apparatus. HMR 7181, encoded by B4GALT5.